FOXP3: innate immunity interactions
Curated in InnateDB. Organism: Homo sapiens.

- FOXP3 interacts with IL2 (physical association; IL2 dna). unspecified method, PMID 11483607; chromatin immunoprecipitation assay, T cell, peripheral blood mononuclear cell, PMID 22806628; chromatin immunoprecipitation assay, regulatory T cell, peripheral blood, PMID 23954131
- FOXP3 interacts with Irf1 (physical association; Irf1 dna). unspecified method, PMID 18641303; affinity chromatography technology, T cell, spleen, PMID 18641303
- FOXP3 physically interacts with Rc3h1 (physical interaction; FOXP3 dna). electrophoretic mobility shift assay, PMID 20639877
- IKZF3 interacts with FOXP3 (physical association). coimmunoprecipitation, epithelial cell, embryonic kidney cell line, PMID 20676092; anti tag coimmunoprecipitation, epithelial cell, embryonic kidney cell line, PMID 20676092; affinity chromatography technology, PMID 20676092
- IRF1 interacts with FOXP3 (transcriptional regulation). affinity chromatography technology, T cell, T-lymphocyte cell line, PMID 18641303
- NFATC1 interacts with FOXP3 (physical association; NFATC1 dna). chromatin immunoprecipitation assays, T cell, peripheral blood, PMID 19564342
- RORA interacts with FOXP3 (physical association). two hybrid, PMID 18354202
- SMAD1 interacts with FOXP3 (transcriptional regulation; FOXP3 dna). chromatin immunoprecipitation assay, T cell, peripheral blood mononuclear cell, PMID 20676092
- STAT5B interacts with FOXP3 (physical association; FOXP3 dna). chromatin immunoprecipitation array, CD4-positive, alpha-beta T cell, peripheral blood, PMID 24497979